A KEGG ortholog group

[Reactions catalysed]
* ATP + L-Fuculose <=> ADP + L-Fuculose 1-phosphate (R03241)
* ATP + D-Ribulose <=> ADP + D-Ribulose 1-phosphate (R12695)

[Pathways]
* Pentose and glucuronate interconversions (map00040)
* Fructose and mannose metabolism (map00051)
* Metabolic pathways (map01100)
* Microbial metabolism in diverse environments (map01120)

[Functional classification]
* Enzymes > 2. Transferases > 2.7  Transferring phosphorus-containing groups > 2.7.1  Phosphotransferases with an alcohol group as acceptor > 2.7.1.51  this ortholog

Name of this ortholog: L-fuculokinase
KEGG ortholog K00879
Symbol: fucK
EC: 2.7.1.51

[Genes in model organisms]
* Escherichia coli K-12 MG1655: fucK

[Cross-references]
* COG: COG1070
* GO: 0008737

[References]
* Zhu Y and Lin EC. A mutant crp allele that differentially activates the operons of the fuc regulon in Escherichia coli. J Bacteriol 170:2352-8 (1988) PMID:2834341
